# ROD1, phosphatidylcholine:diacylglycerol cholinephosphotransferase (Arabidopsis thaliana)

Lipid-related gene in the LIPID MAPS Proteome Database (LMP010780). Gene ID 820825. UniProt Q9LVZ7.

Synonyms: REDUCED OLEATE DESATURATION 1; ROD1
Alternate names: phosphatidylcholine:diacylglycerol cholinephosphotransferase
EC Number: 2.7.8.-
Summary: Functions as phosphatidylcholine:diacylglycerol cholinephosphotransferase, a major reaction for the transfer of 18:1 into phosphatidylcholine for desaturation and also for the reverse transfer of 18:2 and 18:3 into the triacylglycerols synthesis pathway
Biophysicochemical Properties: Kinetic parameters: Vmax=4.5 nmol/min/mg enzyme with phosphatidylcholine as substrate (at 23 degrees Celsius) {ECO:0000269 PubMed:19833868}; pH dependence: Optimum pH is 6.5-7 at 23 degrees Celsius. {ECO:0000269 PubMed:19833868};
Biophysicochemical Properties: Kinetic parameters: Vmax=4.5 nmol/min/mg enzyme with phosphatidylcholine as substrate (at 23 degrees Celsius) {ECO:0000269 PubMed:19833868}; pH dependence: Optimum pH is 6.5-7 at 23 degrees Celsius. {ECO:0000269 PubMed:19833868};
Disruption Phenotype: Reduction by 40 percents of 18:2 and 18:3 triacylglycerols (TAG) accumulation in seeds. {ECO:0000269 PubMed:19833868, ECO:0000269 PubMed:22932756}.
Function: Functions as phosphatidylcholine:diacylglycerol cholinephosphotransferase that catalyzes the transfer of the phosphocholine headgroup from phosphatidylcholine (PC) to diacylglycerol, a major reaction for the transfer of 18:1 into phosphatidylcholine for desaturation and also for the reverse transfer of 18:2 and 18:3 into the triacylglycerols synthesis pathway. {ECO:0000269 PubMed:19833868, ECO:0000269 PubMed:22371508, ECO:0000269 PubMed:22932756}.
Similarity: Belongs to the phosphatidylcholine:diacylglycerol cholinephosphotransferase family. {ECO:0000305}.
Subcellular Location: Membrane {ECO:0000305}; Multi-pass membrane protein {ECO:0000305}.
BioCyc pathways: diacylglycerol biosynthesis (PUFA enrichment in oilseed)
GO function: diacylglycerol cholinephosphotransferase activity (IDA)
GO process: CDP-choline pathway (IDA); phosphatidylcholine metabolic process (IMP)
GO component: integral component of membrane (IEA)